Drug: Sebelipase alfa (USAN)
KEGG drug D10377
Also called: Sebelipase alfa (genetical recombination) (JAN); Kanuma (TN)

Properties:
  Formula: C1968H2945N507O551S15
  Exact mass: 42976.3823
  Mol weight: 43003.50
  Type: Peptide Enzyme replacement therapy product
  Sequence: SGGKLTAVDP ETNMNVSEII SYWGFPSEEY LVETEDGYIL CLNRIPHGRK NHSDKGPKPV VFLQHGLLAD SSNWVTNLAN SSLGFILADA GFDVWMGNSR GNTWSRKHKT LSVSQDEFWA FSYDEMAKYD LPASINFILN KTGQEQVYYV GHSQGTTIGF IAFSQIPELA KRIKMFFALG PVASVAFCTS PMAKLGRLPD HLIKDLFGDK EFLPQSAFLK WLGTHVCTHV ILKELCGNLC FLLCGFNERN LNMSRVDVYT THSPAGTSVQ NMLHWSQAVK FQKFQAFDWG SSAKNYFHYN QSYPPTYNVK DMLVPTAVWS GGHDWLADVY DVNILLTQIT NLVFHESIPE WEHLDFIWGL DAPWRLYNKI INLMRKYQ (glycosylation sites (N) :Asn-15, Asn-80, Asn-140, Asn-252, Asn-300)

Efficacy:
  Lysosomal storage disease treatment, Enzyme replacement (lysosomal acid lipase)

Diseases:
  Lysosomal acid lipase deficiency

Targets:
  LIPA* [HSA_VAR:3988v1]

Pathways of the targets:
  Steroid biosynthesis (hsa00100)
  Lysosome biogenesis (hsa04142)
  Cholesterol metabolism (hsa04979)

Networks:
  Efferocytosis (nt06535)

Classification:
  Anatomical Therapeutic Chemical (ATC) classification > A ALIMENTARY TRACT AND METABOLISM > A16 OTHER ALIMENTARY TRACT AND METABOLISM PRODUCTS > A16A OTHER ALIMENTARY TRACT AND METABOLISM PRODUCTS > A16AB Enzymes > A16AB14 Sebelipase alfa
  USP drug classification > Genetic, Enzyme, or Protein Disorder: Replacement, Modifiers, Treatment > Sebelipase Alfa
  Therapeutic category of drugs in Japan > 3  Agents affecting metabolism > 39  Other agents affecting metabolism > 395  Enzyme preparations > 3959  Others
  Target-based classification of drugs > Enzymes > Hydrolases (EC3) > Carboxylic-ester hydrolases > LIPA* [HSA_VAR:3988v1]
  New drug approvals in the USA [br08319.html] > New molecular entities and new therapeutic biological products
  New drug approvals in Europe [br08329.html] > European public assessment reports (EPAR) authorised medicine
  New drug approvals in Japan [br08318.html] > Drugs with new active ingredients
  New drug approvals in the USA, Europe and Japan [br08328.html] > Approval dates by FDA, EMA and PMDA
  Pharmacogenomic biomarkers [br08341.html] > Germline mutations in genetic disorder treatments

Comment:
  Therapeutic category: 3959
  ATC code: A16AB14
  Product: D10377<JP/US>

Cross-references:
  CAS: 1276027-63-4
  PubChem: 172232470
